Pathway: polypeptide chain elongation
Organism: Pasteurella multocida (strain Pm70)

Class: Protein biosynthesis

Member: Elongation factor P, gene efp (PM0100), UniProt P57811
  Location: Cytoplasm
  Function: Involved in peptide bond synthesis. Alleviates ribosome stalling that occurs when 3 or more consecutive Pro residues or the sequence PPG is present in a protein, possibly by augmenting the peptidyl transferase activity of the ribosome. Modification of Lys-34 is required for alleviation.
  Evidence for the pathway: by sequence model
